Pathway figure: Combined metabolic analyses for the biosynthesis pathway of l-threonine in Escherichia coli
Paper: Combined metabolic analyses for the biosynthesis pathway of l-threonine in Escherichia coli . Qiang Yang, et al. Front Bioeng Biotechnol. 2022;10:1010931. PMC9500239, F5

Caption: (A) Difference in metabolic level between TWF001 and W3110. (B) Load plot for metabolite principal component analysis between TWF001 and W3110.
